Possible Homo sapiens genes, matched automatically to the figure's text: KEAP1, KLHL27, GPX4, SAT1, HSPB1, ACSL4, LOX, LPCAT3, STEAP3, NCOA4, IREB2, ATG7, ATG5, SLC7A11, ALOX15

Caption: The figure shows the regulatory pathways of ferroptosis, which can be roughly divided into three categories. The first one is regulated by GSH/GPX4 pathway, such as inhibition of system Xc-, sulfur transfer pathway, MVA pathway, glutamine pathway, and p53 regulatory axis. Second, the regulation mechanism of iron metabolism, such as the regulation of ATG5-ATG7-NCOA4 pathway and IREB2 related to ferritin metabolism, and the regulatory pathways of p62-Keap1-NRF2 and HSPB1 all have effects on iron. The third category is related pathways around lipid metabolism, such as P53-SAT1-ALOX15, ACSL4, LPCAT3, etc., which have effects on lipid regulation and ferroptosis. In addition, Erastin acts on mitochondria to induce ferroptosis. Also, recent studies have shown that the FSP1-CoQ10- NAD(P)H pathway exists as an independent parallel system that works cooperatively with GPX4 and glutathione to inhibit phospholipid peroxidation and ferroptosis.
Paper: Ferroptosis: past, present and future. Jie Li, et al. Cell Death Dis. 2020 Feb;11(2):88. PMC6997353, F2
Pathway figure: Ferroptosis: past, present and future
